Heat shock proteins
Class: protein

Members:
heat shock protein family A (Hsp70) member 1A: HSPA1A (heat shock protein family A (Hsp70) member 1A)
heat shock protein family A (Hsp70) member 1B: HSPA1B (heat shock protein family A (Hsp70) member 1B)
heat shock protein family A (Hsp70) member 2: HSPA2 (heat shock protein family A (Hsp70) member 2)
heat shock protein family A (Hsp70) member 5: HSPA5 (heat shock protein family A (Hsp70) member 5)
heat shock protein family A (Hsp70) member 6: HSPA6 (heat shock protein family A (Hsp70) member 6)
heat shock protein family A (Hsp70) member 8: HSPA8 (heat shock protein family A (Hsp70) member 8)
heat shock protein family A (Hsp70) member 1 like: HSPA1L (heat shock protein family A (Hsp70) member 1 like)
heat shock protein 90 beta family member 1: HSP90B1 (heat shock protein 90 beta family member 1)
heat shock protein 90 alpha family class A member 1: HSP90AA1 (heat shock protein 90 alpha family class A member 1)
heat shock protein 90 alpha family class B member 1: HSP90AB1 (heat shock protein 90 alpha family class B member 1)
TNF receptor associated protein 1: TRAP1 (TNF receptor associated protein 1)